dihydroorotate dehydrogenase (fumarate) (EC 1.3.98.1): catalytic mechanism

Dihydroorotate dehydrogenase (DHOD) catalyzes the oxidation of (S)-dihydroorotate to orotate. This is the fourth step and the only redox reaction in the de novo biosynthesis of UMP, the precursor of all pyrimidine nucleotides. DHOD requires FMN as co-factor. This enzyme represents family 1 (specifically 1A) which are mostly found in bacteria and utilise fumarate as the acceptor
Reference protein: Dihydroorotate dehydrogenase A (fumarate), pyrDA (A2RJT9) of Lactococcus lactis subsp. cremoris (strain MG1363)
Reaction: (S)-dihydroorotate (CHEBI:30864) + fumarate(2-) (CHEBI:29806) => orotate (CHEBI:30839) + succinate(2-) (CHEBI:30031)

Catalytic residues:
- Lys43 (Lys43 in PDB 2dor chain A, CATH 3.20.20.70): electrostatic stabiliser
- Cys130 (Cys130 in PDB 2dor chain A, CATH 3.20.20.70): proton shuttle (general acid/base)

Mechanism proposal 1 (rating 3 of 3): Kinetic investigations supported a one-site ping-pong mechanism and showed the second half-reaction to be the rate-limiting step for DHODA. In the first half-reaction, a hydride is transferred from dihydroorotate to FMN, giving orotate and FMNH2(reduced form). In the second half-reaction, the FMN is regenerated using molecular oxygen and producing hydrogen peroxide.
Step 1. 
References: The crystal structure oflactococcus lactisdihydroorotate dehydrogenase A complexed with the enzyme reaction product throws light on its enzymatic function (PMID:9655329); Active site of dihydroorotate dehydrogenase A from Lactococcus lactis investigated by chemical modification and mutagenesis. (PMID:9405053); Lactococcus lactis dihydroorotate dehydrogenase A mutants reveal important facets of the enzymatic function. (PMID:12732650); The crystal structure of the flavin containing enzyme dihydroorotate dehydrogenase A from Lactococcus lactis. (PMID:9032071); The activity of Escherichia coli dihydroorotate dehydrogenase is dependent on a conserved loop identified by sequence homology, mutagenesis, and limited proteolysis. (PMID:10074342); Catalytic properties of dihydroorotate dehydrogenase from Saccharomyces cerevisiae: studies on pH, alternate substrates, and inhibitors. (PMID:10871048); Dihydrooxonate is a substrate of dihydroorotate dehydrogenase (DHOD) providing evidence for involvement of cysteine and serine residues in base catalysis. (PMID:11437361); Computational study of the mechanism of half-reactions in class 1A dihydroorotate dehydrogenase from Trypanosoma cruzi. (PMID:24084894); Substrate binding and reactivity are not linked: grafting a proton-transfer network into a Class 1A dihydroorotate dehydrogenase. (PMID:21401078); Single-molecule kinetics reveals signatures of half-sites reactivity in dihydroorotate dehydrogenase A catalysis. (PMID:16585513)
